MNXR102861: Phosphatidylinositol phospholipase C (C18:1,C18:1)

Reaction: 1D-myo-inositol 1-phosphate + Diacylglycerol (homo sapiens, C18:1, C18:1) = Phosphatidylinositol (homo sapiens, C18:1, C18:1) + H2O
Not balanced or not checked.
Compounds:
- 1D-myo-inositol 1-phosphate (MNXM1364687; chebi:58433), C6H11O9P, charge -2, SMILES O=P([O-])([O-])O[C@@H]1[C@H](O)[C@H](O)[C@@H](O)[C@H](O)[C@H]1O
- Diacylglycerol (homo sapiens, C18:1, C18:1) (MNXM145896; biggM:dag_hs_18_1_18_1)
- Phosphatidylinositol (homo sapiens, C18:1, C18:1) (MNXM147262; biggM:pail_hs_18_1_18_1)
- H2O (WATER; mnx:WATER), H2O, charge 0, SMILES [H]O[H]

The same reaction in each source database:
- BiGG PIPLC_18_1_18_1 (Phosphatidylinositol phospholipase C (C18:1,C18:1)): H+ + 1D-myo-Inositol 1-phosphate + Diacylglycerol (homo sapiens, C18:1, C18:1) = H2O H2O + Phosphatidylinositol (homo sapiens, C18:1, C18:1)
